Pathway figure: Hypothesized role of the Dexter SLC45A2 variant in the melanogenic pathway
Paper: A recessive coat color dilution in Dexter cattle attributed to a missense mutation in SLC45A2
. Anna M. Fuller, et al. Anim Genet. 2025 Oct 16;56(5). PMC12530945, F2
Candidate Homo sapiens genes, from OCR of the figure and alias matching: MITF, MC1R, TYRP1, SLC45A2

Caption: The hypothesized role of the Dexter SLC45A2 variant in the melanogenic pathway. Early melanogenesis involves activation of MITF and thus the expression of TYRP1 and TYR. (a) TYRP1 and TYR are trafficked to an acidic stage II melanosome. As the melanosome matures, the wildtype SLC45A2 cotransporter (b) exports protons, increasing the internal pH of the melanosome. This pH shift allows copper to bind tyrosinase, activating the enzyme to catalyze the initial steps of melanin synthesis. The Dexter SLC45A2 variant (c) fails to regulate pH, and subsequently reduces tyrosinase activity (d), ultimately preventing the enzymatic conversion of tyrosine into melanin intermediates (e). Created in BioRender. Fuller, A. (2025) https://BioRender.com/yjfzjrs
